RHEA:46132: cholesterol + NADPH + O2 + H(+) = 25-hydroxycholesterol + NADP(+) + H2O

Left side:
- cholesterol: CHEBI:16113; formula C27H46O, charge 0; SMILES CC(C)CCC[C@@H](C)[C@H]1CC[C@H]2[C@@H]3CC=C4C[C@@H](O)CC[C@]4(C)[C@H]3CC[C@]12C
- NADPH [NADPH(4−)]: CHEBI:57783; formula C21H26N7O17P3, charge -4; SMILES NC(=O)C1=CN([C@@H]2O[C@H](COP(=O)([O-])OP(=O)([O-])OC[C@H]3O[C@@H](n4cnc5c(N)ncnc54)[C@H](OP(=O)([O-])[O-])[C@@H]3O)[C@@H](O)[C@H]2O)C=CC1
- O2 [dioxygen]: CHEBI:15379; formula O2, charge 0; SMILES O=O
- H(+) [hydron]: CHEBI:15378; formula H, charge 1; SMILES [H+]
Right side:
- 25-hydroxycholesterol: CHEBI:42977; formula C27H46O2, charge 0; SMILES C[C@H](CCCC(C)(C)O)[C@H]1CC[C@H]2[C@@H]3CC=C4C[C@@H](O)CC[C@]4(C)[C@H]3CC[C@]12C
- NADP(+) [NADP(3−)]: CHEBI:58349; formula C21H25N7O17P3, charge -3; SMILES NC(=O)c1ccc[n+]([C@@H]2O[C@H](COP(=O)([O-])OP(=O)([O-])OC[C@H]3O[C@@H](n4cnc5c(N)ncnc54)[C@H](OP(=O)([O-])[O-])[C@@H]3O)[C@@H](O)[C@H]2O)c1
- H2O [water]: CHEBI:15377; formula H2O, charge 0; SMILES O
Reaction SMILES (left to right): [H][C@@]12C/C=C3/C[C@@H](O)CC[C@]3(C)[C@@]1([H])CC[C@@]1(C)[C@@]2([H])CC[C@]1([H])[C@H](C)CCCC(C)C.NC(=O)C1=CN([C@@H]2O[C@H](COP(=O)([O-])OP(=O)([O-])OC[C@H]3O[C@@H](N4C=NC5=C4N=CN=C5N)[C@H](OP(=O)([O-])[O-])[C@@H]3O)[C@@H](O)[C@H]2O)C=CC1.O=O.[H+]>>[H][C@@]12C/C=C3/C[C@@H](O)CC[C@]3(C)[C@@]1([H])CC[C@@]1(C)[C@@]2([H])CC[C@]1([H])[C@H](C)CCCC(C)(C)O.NC(=O)C1=CC=C[N+]([C@@H]2O[C@H](COP(=O)([O-])OP(=O)([O-])OC[C@H]3O[C@@H](N4C=NC5=C4N=CN=C5N)[C@H](OP(=O)([O-])[O-])[C@@H]3O)[C@@H](O)[C@H]2O)=C1.[H]O[H]
Status: approved, chemically balanced.
Gene Ontology function: GO:0001567 cholesterol 25-hydroxylase activity
Cross-references: Reactome R-HSA-191983.3
Specific form of: cholesterol + AH2 + O2 = 25-hydroxycholesterol + A + H2O (RHEA:21104)

Enzymes curated in Swiss-Prot (5 proteins, 5 organisms):
- Homo sapiens (Human): CH25H, Cholesterol 25-hydroxylase (O95992; physiological direction left-to-right; experimental; PMID:9852097)
- Mus musculus (Mouse): Ch25h, Cholesterol 25-hydroxylase (Q9Z0F5; physiological direction left-to-right; experimental; PMID:9852097)
- Danio rerio (Zebrafish) (Brachydanio rerio): ch25h, Cholesterol 25-hydroxylase-like protein (Q5PRC0; physiological direction left-to-right; by similarity)
- Rattus norvegicus (Rat): Ch25h, Cholesterol 25-hydroxylase (Q4QQV7; physiological direction left-to-right; by similarity)
- Sus scrofa (Pig): CH25H, Cholesterol 25-hydroxylase (Q4G1G8; physiological direction left-to-right; by similarity)

Literature: PMID:9852097
